A KEGG ortholog group

[Reactions catalysed]
  2-Oxohept-3-enedioate + H2O <=> 2,4-Dihydroxyhept-2-enedioate (R04132)
  2-Hydroxyhepta-2,4-dienedioate + H2O <=> 2,4-Dihydroxyhept-2-enedioate (R06897)

[Pathways]
  Tyrosine metabolism (map00350)
  Metabolic pathways (map01100)
  Microbial metabolism in diverse environments (map01120)

This ortholog is 2-oxo-hept-3-ene-1,7-dioate hydratase.
KEGG ortholog K02509
Symbol: hpaH
EC: 4.2.1.-

[Genes in model organisms]
  Pseudomonas aeruginosa PAO1: hpcG

[Cross-references]
  COG: COG3971
  GO: 0018817

[References]
  Arcos M et al. The 3,4-dihydroxyphenylacetic acid catabolon, a catabolic unit for degradation of biogenic amines tyramine and dopamine in Pseudomonas putida U. Environ Microbiol 12:1684-704 (2010) doi:10.1111/j.1462-2920.2010.02233.x
